A drug

[Properties]
Formula: C6H9O3R3(C2H4O)w(C2H4O)z(C2H4O)y(C2H4O)x

[Efficacy]
Pharmaceutic aid (surfactant)

This drug is Polysorbate 65 (NF).
KEGG drug D05568
Also called: Polysorbate (INN); Tween 65 (TN)

[Classification]
Pharmaceutical additives in Japan > Emulsion

[Comment]
w+x+y+z=20
C100H194O28 (approximate)
R= -(C17H35)COO

[Cross-references]
CAS: 9005-71-4
PubChem: 47207232
